Pathway figure: Novel insights into exosomal circular RNAs: Redefining intercellular communication in cancer biology
Paper: Novel insights into exosomal circular RNAs: Redefining intercellular communication in cancer biology. Huimin Lin, et al. Clin Transl Med. 2021 Dec;11(12):e636. PMC8666583, F6
Automatic matches of the figure's words to Homo sapiens gene names (unchecked): HAVCR2, TNF, TGFB1, MIR34A, CD274, PDCD1, RPL17, SNCA, SPATA2

Caption: Molecular mechanisms of exosomal circular RNAs (circRNAs) in antitumour immunity; exosomal circRNAs reprogram the biological behaviours of various immune cells. (A) Exosomal circUHRF1 derived from cancer cells is delivered to natural killer (NK) cells to elicit NK cell exhaustion through the miR‐449c‐5p/TIM3 pathway. (B) Exosomal circ‐0074854 derived from cancer cells is delivered to macrophages to induce protumourigenic M2 polarization. (C) CircPACRGL not only increases transforming growth factor‐β1 (TGF‐β1) secretion through the miR‐142‐3p/miR‐506‐3p/TGF‐β1 pathway in cancer cells, but is also delivered to neutrophils through exosomes, collaboratively promoting the differentiation of neutrophils to the protumourigenic N2 phenotype. (D) CircRNA‐002178 not only promotes PDL1 expression in cancer cells by sponging miR‐34, but is also delivered to T cells through exosomes and promotes PD‐1 expression in T cells by sponging miR‐28‐5p. The elevated expression of PD1 and PDL1 inhibits T‐cell function and facilitates tumour immune evasion
